MAPK 1601653029 (PW124190)

Organism: Homo sapiens
Category: Signaling

Proteins:
5'-nucleotidase (NT5E, P21589); Large neutral amino acids transporter small subunit 1 (SLC7A5, Q01650); Transcription factor E2F1 (E2F1, Q01094)